Relations of Homo sapiens ERRFI1 in PhosphoSitePlus, through Pathway Commons

ERRFI1 has its phosphorylation controlled by ABL1 [PMID 17016520, 17646646, 18083107, 18180459, 18271526, 18776048 and 13 more]; AXL [PMID 17016520, 17646646, 18083107, 18180459, 18271526, 18776048 and 13 more]; CHEK1 [PMID 18669648, 18707149, 19369195, 20071362, 20815410, 21406692 and 16 more].